The dual mechanism by which FDX1 restoration suppresses ccRCC progression
Fe‐S Protein FDX1 Triggers Tumor‐Intrinsic Innate Immunity via Mitochondrial Nucleic Acids Release to Orchestrate Ferroptosis in CCRCC. Xing Huang, et al. Adv Sci (Weinh). 2026 Jan;13(6). PMC12866870, F8

Schematic overview of the dual mechanism by which FDX1 restoration suppresses ccRCC progression. Restoring FDX1 expression triggers two interconnected pathways: 1) It induces ferroptosis characterized by mitochondrial dysfunction, iron accumulation, ROS, and lipid peroxidation. 2) FDX1 promotes mPTP opening, leading to the cytosolic release of mtDNA and mt‐dsRNA. These DAMPs activate innate immune‐sensing pathways, specifically the cGAS‐STING and RIG‐I/MDA5‐MAVS pathways, resulting in the production of type I interferons. This potent antiviral‐like response drives an inflamed tumor microenvironment characterized by collagen remodeling, enhanced MHC I/II antigen presentation, and robust CD8+ T‐cell infiltration

Candidate Homo sapiens genes, from OCR of the figure and alias matching: FDX1, CGAS, TBK1
